Organism: Pseudomonas aeruginosa PAO1
Location: Cytoplasmic
Specific function: ATP binding

## Gene Ontology
Function: ATP binding

Protein: hypothetical protein (PA0787)